Organism: Sus scrofa
Source: CORUM 5.0

Subunits:
- CYB5A
- CYB5R3
- MTARC2

Complex: CYB5A-CYB5R3-MARC2 complex